 (BioModels MODEL2408040001): Glycerophospholipid Metabolism (part 1 of 2)
Organism: an unnamed organism
218 reactions and 21 genes.

1. acyl-(acyl carrier protein):phosphate acyltransferase (C12:0) (ACPPAT120)
   H+ + Phosphate + Dodecanoyl-ACP (n-C12:0ACP) => acyl carrier protein + Dodecanoly-phosphate (n-C12:0)  (cytoplasm)

2. acyl-phosphate:glycerol-3-phosphate acyltransferase (C12:0) (APG3PAT120)
   Glycerol 3-phosphate + Dodecanoly-phosphate (n-C12:0) => H+ + Phosphate + 1-dodecanoyl-sn-glycerol 3-phosphate  (cytoplasm)

3. 1-tetradecanoyl-sn-glycerol 3-phosphate O-acyltransferase (n-C12:0) (AGPAT120), EC 2.3.1.51
   Dodecanoyl-ACP (n-C12:0ACP) + 1-dodecanoyl-sn-glycerol 3-phosphate => acyl carrier protein + 1,2-didodecanoyl-sn-glycerol 3-phosphate  (cytoplasm)
   Genes: SCO0920 or SCO1085 or SCO1228 or SCO1566 or SCO1759 or SCO2122

4. CDP-diacylglycerol synthetase (n-C12:0) (DASYN120), EC 2.7.7.41
   H+ + CTP + 1,2-didodecanoyl-sn-glycerol 3-phosphate => Diphosphate + CDP-1,2-didodecanoylglycerol  (cytoplasm)
   Genes: SCO5628

5. cardiolipin synthase II (n-C12:0) (CLPNSII120), EC 2.7.8.5
   Phosphatidylglycerol (didodecanoyl, n-C12:0) + CDP-1,2-didodecanoylglycerol => H+ + CMP + cardiolipin (tetradodecanoyl, n-C12:0)  (cytoplasm)
   Genes: SCO1389

6. cardiolipin synthase (n-C12:0) (CLPNS120)
   2 Phosphatidylglycerol (didodecanoyl, n-C12:0) <=> Glycerol + cardiolipin (tetradodecanoyl, n-C12:0)  (cytoplasm)
   Genes: SCO7081

7. cardiolipin synthase (n-C14:0) (CLPNS140)
   2 Phosphatidylglycerol (ditetradecanoyl, n-C14:0) <=> Glycerol + cardiolipin (tetratetradecanoyl, n-C14:0)  (cytoplasm)
   Genes: SCO7081

8. cardiolipin synthase (n-C14:1) (CLPNS141)
   2 Phosphatidylglycerol (ditetradec-7-enoyl, n-C14:1) <=> Glycerol + cardiolipin (tetratetradec-7-enoyl, n-C14:1)  (cytoplasm)
   Genes: SCO7081

9. cardiolipin synthase (n-C15:0) (CLPNS150)
   2 Phosphatidylglycerol (dipentadecanoyl, n-C15:0) <=> Glycerol + cardiolipin (tetrapentadecanoyl, n-C15:0)  (cytoplasm)
   Genes: SCO7081

10. cardiolipin synthase (n-C16:0) (CLPNS160)
   2 Phosphatidylglycerol (dihexadecanoyl, n-C16:0) <=> Glycerol + cardiolipin (tetrahexadecanoyl, n-C16:0)  (cytoplasm)
   Genes: SCO7081

11. cardiolipin synthase (n-C16:1) (CLPNS161)
   2 Phosphatidylglycerol (dihexadec-9-enoyl, n-C16:1) <=> Glycerol + cardiolipin (tetrahexadec-9-enoyl, n-C16:1)  (cytoplasm)
   Genes: SCO7081

12. cardiolipin synthase (n-C17:0) (CLPNS170)
   2 Phosphatidylglycerol (diheptadecanoyl, n-C17:0) <=> Glycerol + cardiolipin (tetraheptadecanoyl, n-C17:0)  (cytoplasm)
   Genes: SCO7081

13. cardiolipin synthase (n-C18:0) (CLPNS180)
   2 Phosphatidylglycerol (dioctadecanoyl, n-C18:0) <=> Glycerol + cardiolipin (tetraoctadecanoyl, n-C18:0)  (cytoplasm)
   Genes: SCO7081

14. cardiolipin synthase (n-C18:1) (CLPNS181)
   2 Phosphatidylglycerol (dioctadec-11-enoyl, n-C18:1) <=> Glycerol + cardiolipin (tetraoctadec-11-enoyl, n-C18:1)  (cytoplasm)
   Genes: SCO7081

15. cardiolipin synthase (ante-iso-C15:0) (CLPNSai150)
   2 Phosphatidylglycerol (diante-isopentadecanoyl, ante-iso-C15:0) <=> Glycerol + cardiolipin (ante-isotetrapentadecanoyl, ante-iso-C15:0)  (cytoplasm)
   Genes: SCO7081

16. cardiolipin synthase (ante-iso-C17:0) (CLPNSai170)
   2 Phosphatidylglycerol (diante-isoheptadecanoyl, ante-iso-C17:0) <=> Glycerol + cardiolipin (ante-isotetraheptadecanoyl, ante-iso-C17:0)  (cytoplasm)
   Genes: SCO7081

17. cardiolipin synthase (iso-C14:0) (CLPNSi140)
   2 Phosphatidylglycerol (diisotetradecanoyl, iso-C14:0) <=> Glycerol + cardiolipin (isotetratetradecanoyl, iso-C14:0)  (cytoplasm)
   Genes: SCO7081

18. cardiolipin synthase (iso-C15:0) (CLPNSi150)
   2 Phosphatidylglycerol (diisopentadecanoyl, iso-C15:0) <=> Glycerol + cardiolipin (isotetrapentadecanoyl, iso-C15:0)  (cytoplasm)
   Genes: SCO7081

19. cardiolipin synthase (iso-C16:0) (CLPNSi160)
   2 Phosphatidylglycerol (diisohexadecanoyl, iso-C16:0) <=> Glycerol + cardiolipin (isotetrahexadecanoyl, iso-C16:0)  (cytoplasm)
   Genes: SCO7081

20. cardiolipin synthase (iso-C17:0) (CLPNSi170)
   2 Phosphatidylglycerol (diisoheptadecanoyl, iso-C17:0) <=> Glycerol + cardiolipin (isotetraheptadecanoyl, iso-C17:0)  (cytoplasm)
   Genes: SCO7081

21. cardiolipin synthase (iso-C18:0) (CLPNSi180)
   2 Phosphatidylglycerol (diisooctadecanoyl, iso-C18:0) <=> Glycerol + cardiolipin (isotetraoctadecanoyl, iso-C18:0)  (cytoplasm)
   Genes: SCO7081

22. Phosphatidylglycerol synthase (n-C12:0) (PGSA120), EC 2.7.8.5
   Glycerol 3-phosphate + CDP-1,2-didodecanoylglycerol => H+ + CMP + Phosphatidylglycerophosphate (didodecanoyl, n-C12:0)  (cytoplasm)
   Genes: SCO5753

23. Phosphatidylinositol synthase (n-C12:0) (PINOS120)
   myo-Inositol + CDP-1,2-didodecanoylglycerol => H+ + CMP + phosphatidylinositol (didodecanoyl, n-C12:0)  (cytoplasm)
   Genes: SCO1527

24. Phosphatidylserine syntase (n-C12:0) (PSSA120), EC 2.7.8.8
   L-Serine + CDP-1,2-didodecanoylglycerol => H+ + CMP + phosphatidylserine (didodecanoyl, n-C12:0)  (cytoplasm)
   Genes: SCO6467

25. Phosphatidylserine decarboxylase (n-C12:0) (PSD120), EC 4.1.1.65
   H+ + phosphatidylserine (didodecanoyl, n-C12:0) => CO2 + phosphatidylethanolamine (didodecanoyl, n-C12:0)  (cytoplasm)
   Genes: SCO6468

26. Phosphatidate phosphatase (n-C12:0) (PAPA120), EC 3.1.3.4
   H2O + 1,2-didodecanoyl-sn-glycerol 3-phosphate => Phosphate + 1,2-Diacyl-sn-glycerol (didodecanoyl, n-C12:0)  (cytoplasm)

27. Triacylglycerol synthase (n-C12:0) (TAGS120), EC 2.3.1.20
   Dodecanoyl-ACP (n-C12:0ACP) + 1,2-Diacyl-sn-glycerol (didodecanoyl, n-C12:0) => acyl carrier protein + Triacylglycerol (tridodecanoyl, n-C12:0)  (cytoplasm)

28. acylphosphatase (C12:0) (APH120), EC 3.6.1.7
   H2O + Dodecanoly-phosphate (n-C12:0) => 2 H+ + Phosphate + Dodecanoate (n-C12:0)  (cytoplasm)
   Genes: SCO5576

29. acyl-(acyl carrier protein):phosphate acyltransferase (C14:0) (ACPPAT140)
   H+ + Phosphate + Myristoyl-ACP (n-C14:0ACP) => acyl carrier protein + Tetradecanoyl-phosphate (n-C14:0)  (cytoplasm)

30. acyl-phosphate:glycerol-3-phosphate acyltransferase (C14:0) (APG3PAT140)
   Glycerol 3-phosphate + Tetradecanoyl-phosphate (n-C14:0) => H+ + Phosphate + 1-tetradecanoyl-sn-glycerol 3-phosphate  (cytoplasm)

31. 1-tetradecanoyl-sn-glycerol 3-phosphate O-acyltransferase (n-C14:0) (AGPAT140), EC 2.3.1.51
   Myristoyl-ACP (n-C14:0ACP) + 1-tetradecanoyl-sn-glycerol 3-phosphate => acyl carrier protein + 1,2-ditetradecanoyl-sn-glycerol 3-phosphate  (cytoplasm)
   Genes: SCO0920 or SCO1085 or SCO1228 or SCO1566 or SCO1759 or SCO2122

32. CDP-diacylglycerol synthetase (n-C14:0) (DASYN140), EC 2.7.7.41
   H+ + CTP + 1,2-ditetradecanoyl-sn-glycerol 3-phosphate => Diphosphate + CDP-1,2-ditetradecanoylglycerol  (cytoplasm)
   Genes: SCO5628

33. cardiolipin synthase II (n-C14:0) (CLPNSII140), EC 2.7.8.5
   Phosphatidylglycerol (ditetradecanoyl, n-C14:0) + CDP-1,2-ditetradecanoylglycerol => H+ + CMP + cardiolipin (tetratetradecanoyl, n-C14:0)  (cytoplasm)
   Genes: SCO1389

34. Phosphatidylglycerol synthase (n-C14:0) (PGSA140), EC 2.7.8.5
   Glycerol 3-phosphate + CDP-1,2-ditetradecanoylglycerol => H+ + CMP + Phosphatidylglycerophosphate (ditetradecanoyl, n-C14:0)  (cytoplasm)
   Genes: SCO5753

35. Phosphatidylinositol synthase (n-C14:0) (PINOS140)
   myo-Inositol + CDP-1,2-ditetradecanoylglycerol => H+ + CMP + phosphatidylinositol (ditetradecanoyl, n-C14:0)  (cytoplasm)
   Genes: SCO1527

36. Phosphatidylserine syntase (n-C14:0) (PSSA140), EC 2.7.8.8
   L-Serine + CDP-1,2-ditetradecanoylglycerol => H+ + CMP + phosphatidylserine (ditetradecanoyl, n-C14:0)  (cytoplasm)
   Genes: SCO6467

37. Phosphatidylserine decarboxylase (n-C14:0) (PSD140), EC 4.1.1.65
   H+ + phosphatidylserine (ditetradecanoyl, n-C14:0) => CO2 + phosphatidylethanolamine (ditetradecanoyl, n-C14:0)  (cytoplasm)
   Genes: SCO6468

38. Phosphatidate phosphatase (n-C14:0) (PAPA140), EC 3.1.3.4
   H2O + 1,2-ditetradecanoyl-sn-glycerol 3-phosphate => Phosphate + 1,2-Diacyl-sn-glycerol (ditetradecanoyl, n-C14:0)  (cytoplasm)

39. Triacylglycerol synthase (n-C14:0) (TAGS140), EC 2.3.1.20
   Myristoyl-ACP (n-C14:0ACP) + 1,2-Diacyl-sn-glycerol (ditetradecanoyl, n-C14:0) => acyl carrier protein + Triacylglycerol (tritetradecanoyl, n-C14:0)  (cytoplasm)

40. acylphosphatase (C14:0) (APH140), EC 3.6.1.7
   H2O + Tetradecanoyl-phosphate (n-C14:0) => 2 H+ + Phosphate + tetradecanoate (n-C14:0)  (cytoplasm)
   Genes: SCO5576

41. acyl-(acyl carrier protein):phosphate acyltransferase (C14:1) (ACPPAT141)
   H+ + Phosphate + cis-tetradec-7-enoyl-[acyl-carrier protein] (n-C14:1) => acyl carrier protein + Tetradecanoyl-phosphate (n-C14:1)  (cytoplasm)

42. acyl-phosphate:glycerol-3-phosphate acyltransferase (C14:1) (APG3PAT141)
   Glycerol 3-phosphate + Tetradecanoyl-phosphate (n-C14:1) => H+ + Phosphate + 1-tetradec-7-enoyl-sn-glycerol 3-phosphate  (cytoplasm)

43. 1-tetradec-7-enoyl-sn-glycerol 3-phosphate O-acyltransferase (n-C14:1) (AGPAT141), EC 2.3.1.51
   cis-tetradec-7-enoyl-[acyl-carrier protein] (n-C14:1) + 1-tetradec-7-enoyl-sn-glycerol 3-phosphate => acyl carrier protein + 1,2-ditetradec-7-enoyl-sn-glycerol 3-phosphate  (cytoplasm)
   Genes: SCO0920 or SCO1085 or SCO1228 or SCO1566 or SCO1759 or SCO2122

44. CDP-diacylglycerol synthetase (n-C14:1) (DASYN141), EC 2.7.7.41
   H+ + CTP + 1,2-ditetradec-7-enoyl-sn-glycerol 3-phosphate => Diphosphate + CDP-1,2-ditetradec-7-enoylglycerol  (cytoplasm)
   Genes: SCO5628

45. cardiolipin synthase II (n-C14:1) (CLPNSII141), EC 2.7.8.5
   Phosphatidylglycerol (ditetradec-7-enoyl, n-C14:1) + CDP-1,2-ditetradec-7-enoylglycerol => H+ + CMP + cardiolipin (tetratetradec-7-enoyl, n-C14:1)  (cytoplasm)
   Genes: SCO1389

46. Phosphatidylglycerol synthase (n-C14:1) (PGSA141), EC 2.7.8.5
   Glycerol 3-phosphate + CDP-1,2-ditetradec-7-enoylglycerol => H+ + CMP + Phosphatidylglycerophosphate (ditetradec-7-enoyl, n-C14:1)  (cytoplasm)
   Genes: SCO5753

47. Phosphatidylinositol synthase (n-C14:1) (PINOS141)
   myo-Inositol + CDP-1,2-ditetradec-7-enoylglycerol => H+ + CMP + phosphatidylinositol (ditetradec-7-enoyl, n-C14:1)  (cytoplasm)
   Genes: SCO1527

48. Phosphatidylserine syntase (n-C14:1) (PSSA141), EC 2.7.8.8
   L-Serine + CDP-1,2-ditetradec-7-enoylglycerol => H+ + CMP + phosphatidylserine (ditetradec-7-enoyl, n-C14:1)  (cytoplasm)
   Genes: SCO6467

49. Phosphatidylserine decarboxylase (n-C14:1) (PSD141), EC 4.1.1.65
   H+ + phosphatidylserine (ditetradec-7-enoyl, n-C14:1) => CO2 + phosphatidylethanolamine (ditetradec-7-enoyl, n-C14:1)  (cytoplasm)
   Genes: SCO6468

50. Phosphatidate phosphatase (n-C14:1) (PAPA141), EC 3.1.3.4
   H2O + 1,2-ditetradec-7-enoyl-sn-glycerol 3-phosphate => Phosphate + 1,2-Diacyl-sn-glycerol (ditetradec-7-enoyl, n-C14:1)  (cytoplasm)

51. Triacylglycerol synthase (n-C14:1) (TAGS141), EC 2.3.1.20
   cis-tetradec-7-enoyl-[acyl-carrier protein] (n-C14:1) + 1,2-Diacyl-sn-glycerol (ditetradec-7-enoyl, n-C14:1) => acyl carrier protein + Triacylglycerol (tritetradec-7-enoyl, n-C14:1)  (cytoplasm)

52. acylphosphatase (C14:1) (APH141), EC 3.6.1.7
   H2O + Tetradecanoyl-phosphate (n-C14:1) => 2 H+ + Phosphate + tetradecenoate (n-C14:1)  (cytoplasm)
   Genes: SCO5576

53. acyl-(acyl carrier protein):phosphate acyltransferase (C15:0) (ACPPAT150)
   H+ + Phosphate + Pentadecanoyl-ACP (n-C15:0ACP) => acyl carrier protein + Pentadecanoyl-phosphate (n-C15:0)  (cytoplasm)

54. acyl-phosphate:glycerol-3-phosphate acyltransferase (C15:0) (APG3PAT150)
   Glycerol 3-phosphate + Pentadecanoyl-phosphate (n-C15:0) => H+ + Phosphate + 1-pentadecanoyl-sn-glycerol 3-phosphate  (cytoplasm)

55. 1-pentadecanoyl-sn-glycerol 3-phosphate O-acyltransferase (n-C15:0) (AGPAT150), EC 2.3.1.51
   Pentadecanoyl-ACP (n-C15:0ACP) + 1-pentadecanoyl-sn-glycerol 3-phosphate => acyl carrier protein + 1,2-dipentadecanoyl-sn-glycerol 3-phosphate  (cytoplasm)
   Genes: SCO0920 or SCO1085 or SCO1228 or SCO1566 or SCO1759 or SCO2122

56. CDP-diacylglycerol synthetase (n-C15:0) (DASYN150), EC 2.7.7.41
   H+ + CTP + 1,2-dipentadecanoyl-sn-glycerol 3-phosphate => Diphosphate + CDP-1,2-dipentadecanoylglycerol  (cytoplasm)
   Genes: SCO5628

57. cardiolipin synthase II (n-C15:0) (CLPNSII150), EC 2.7.8.5
   Phosphatidylglycerol (dipentadecanoyl, n-C15:0) + CDP-1,2-dipentadecanoylglycerol => H+ + CMP + cardiolipin (tetrapentadecanoyl, n-C15:0)  (cytoplasm)
   Genes: SCO1389

58. Phosphatidylglycerol synthase (n-C15:0) (PGSA150), EC 2.7.8.5
   Glycerol 3-phosphate + CDP-1,2-dipentadecanoylglycerol => H+ + CMP + Phosphatidylglycerophosphate (dipentadecanoyl, n-C15:0)  (cytoplasm)
   Genes: SCO5753

59. Phosphatidylinositol synthase (n-C15:0) (PINOS150)
   myo-Inositol + CDP-1,2-dipentadecanoylglycerol => H+ + CMP + phosphatidylinositol (dipentadecanoyl, n-C15:0)  (cytoplasm)
   Genes: SCO1527

60. Phosphatidylserine syntase (n-C15:0) (PSSA150), EC 2.7.8.8
   L-Serine + CDP-1,2-dipentadecanoylglycerol => H+ + CMP + phosphatidylserine (dipentadecanoyl, n-C15:0)  (cytoplasm)
   Genes: SCO6467

61. Phosphatidylserine decarboxylase (n-C15:0) (PSD150), EC 4.1.1.65
   H+ + phosphatidylserine (dipentadecanoyl, n-C15:0) => CO2 + phosphatidylethanolamine (dipentadecanoyl, n-C15:0)  (cytoplasm)
   Genes: SCO6468

62. Phosphatidate phosphatase (n-C15:0) (PAPA150), EC 3.1.3.4
   H2O + 1,2-dipentadecanoyl-sn-glycerol 3-phosphate => Phosphate + 1,2-Diacyl-sn-glycerol (dipentadecanoyl, n-C15:0)  (cytoplasm)

63. Triacylglycerol synthase (n-C15:0) (TAGS150), EC 2.3.1.20
   Pentadecanoyl-ACP (n-C15:0ACP) + 1,2-Diacyl-sn-glycerol (dipentadecanoyl, n-C15:0) => acyl carrier protein + Triacylglycerol (tripentadecanoyl, n-C15:0)  (cytoplasm)

64. acylphosphatase (C15:0) (APH150), EC 3.6.1.7
   H2O + Pentadecanoyl-phosphate (n-C15:0) => 2 H+ + Phosphate + Pentadecanoate (n-C15:0)  (cytoplasm)
   Genes: SCO5576

65. acyl-(acyl carrier protein):phosphate acyltransferase (C16:0) (ACPPAT160)
   H+ + Phosphate + Palmitoyl-ACP (n-C16:0ACP) => acyl carrier protein + Hexadecanoyl-phosphate (n-C16:0)  (cytoplasm)

66. acyl-phosphate:glycerol-3-phosphate acyltransferase (C16:0) (APG3PAT160)
   Glycerol 3-phosphate + Hexadecanoyl-phosphate (n-C16:0) => H+ + Phosphate + 1-hexadecanoyl-sn-glycerol 3-phosphate  (cytoplasm)

67. 1-hexadecanoyl-sn-glycerol 3-phosphate O-acyltransferase (n-C16:0) (AGPAT160), EC 2.3.1.51
   Palmitoyl-ACP (n-C16:0ACP) + 1-hexadecanoyl-sn-glycerol 3-phosphate => acyl carrier protein + 1,2-dihexadecanoyl-sn-glycerol 3-phosphate  (cytoplasm)
   Genes: SCO0920 or SCO1085 or SCO1228 or SCO1566 or SCO1759 or SCO2122

68. CDP-diacylglycerol synthetase (n-C16:0) (DASYN160), EC 2.7.7.41
   H+ + CTP + 1,2-dihexadecanoyl-sn-glycerol 3-phosphate => Diphosphate + CDP-1,2-dihexadecanoylglycerol  (cytoplasm)
   Genes: SCO5628

69. cardiolipin synthase II (n-C16:0) (CLPNSII160), EC 2.7.8.5
   Phosphatidylglycerol (dihexadecanoyl, n-C16:0) + CDP-1,2-dihexadecanoylglycerol => H+ + CMP + cardiolipin (tetrahexadecanoyl, n-C16:0)  (cytoplasm)
   Genes: SCO1389

70. Phosphatidylglycerol synthase (n-C16:0) (PGSA160), EC 2.7.8.5
   Glycerol 3-phosphate + CDP-1,2-dihexadecanoylglycerol => H+ + CMP + Phosphatidylglycerophosphate (dihexadecanoyl, n-C16:0)  (cytoplasm)
   Genes: SCO5753

71. Phosphatidylinositol synthase (n-C16:0) (PINOS160)
   myo-Inositol + CDP-1,2-dihexadecanoylglycerol => H+ + CMP + phosphatidylinositol (dihexadecanoyl, n-C16:0)  (cytoplasm)
   Genes: SCO1527

72. Phosphatidylserine syntase (n-C16:0) (PSSA160), EC 2.7.8.8
   L-Serine + CDP-1,2-dihexadecanoylglycerol => H+ + CMP + phosphatidylserine (dihexadecanoyl, n-C16:0)  (cytoplasm)
   Genes: SCO6467

73. Phosphatidylserine decarboxylase (n-C16:0) (PSD160), EC 4.1.1.65
   H+ + phosphatidylserine (dihexadecanoyl, n-C16:0) => CO2 + phosphatidylethanolamine (dihexadecanoyl, n-C16:0)  (cytoplasm)
   Genes: SCO6468

74. Phosphatidate phosphatase (n-C16:0) (PAPA160), EC 3.1.3.4
   H2O + 1,2-dihexadecanoyl-sn-glycerol 3-phosphate => Phosphate + 1,2-Diacyl-sn-glycerol (dihexadecanoyl, n-C16:0)  (cytoplasm)

75. Triacylglycerol synthase (n-C16:0) (TAGS160), EC 2.3.1.20
   Palmitoyl-ACP (n-C16:0ACP) + 1,2-Diacyl-sn-glycerol (dihexadecanoyl, n-C16:0) => acyl carrier protein + Triacylglycerol (trihexadecanoyl, n-C16:0)  (cytoplasm)

76. acylphosphatase (C16:0) (APH160), EC 3.6.1.7
   H2O + Hexadecanoyl-phosphate (n-C16:0) => 2 H+ + Phosphate + Hexadecanoate (n-C16:0)  (cytoplasm)
   Genes: SCO5576

77. acyl-(acyl carrier protein):phosphate acyltransferase (C16:1) (ACPPAT161)
   H+ + Phosphate + cis-hexadec-9-enoyl-[acyl-carrier protein] (n-C16:1) => acyl carrier protein + Hexadecanoyl-phosphate (n-C16:1)  (cytoplasm)

78. acyl-phosphate:glycerol-3-phosphate acyltransferase (C16:1) (APG3PAT161)
   Glycerol 3-phosphate + Hexadecanoyl-phosphate (n-C16:1) => H+ + Phosphate + 1-hexadec-9-enoyl-sn-glycerol 3-phosphate  (cytoplasm)

79. 1-hexadec-7-enoyl-sn-glycerol 3-phosphate O-acyltransferase (n-C16:1) (AGPAT161), EC 2.3.1.51
   cis-hexadec-9-enoyl-[acyl-carrier protein] (n-C16:1) + 1-hexadec-9-enoyl-sn-glycerol 3-phosphate => acyl carrier protein + 1,2-dihexadec-9-enoyl-sn-glycerol 3-phosphate  (cytoplasm)
   Genes: SCO0920 or SCO1085 or SCO1228 or SCO1566 or SCO1759 or SCO2122

80. CDP-diacylglycerol synthetase (n-C16:1) (DASYN161), EC 2.7.7.41
   H+ + CTP + 1,2-dihexadec-9-enoyl-sn-glycerol 3-phosphate => Diphosphate + CDP-1,2-dihexadec-9-enoylglycerol  (cytoplasm)
   Genes: SCO5628

81. cardiolipin synthase II (n-C16:1) (CLPNSII161), EC 2.7.8.5
   Phosphatidylglycerol (dihexadec-9-enoyl, n-C16:1) + CDP-1,2-dihexadec-9-enoylglycerol => H+ + CMP + cardiolipin (tetrahexadec-9-enoyl, n-C16:1)  (cytoplasm)
   Genes: SCO1389

82. Phosphatidylglycerol synthase (n-C16:1) (PGSA161), EC 2.7.8.5
   Glycerol 3-phosphate + CDP-1,2-dihexadec-9-enoylglycerol => H+ + CMP + Phosphatidylglycerophosphate (dihexadec-9-enoyl, n-C16:1)  (cytoplasm)
   Genes: SCO5753

83. Phosphatidylinositol synthase (n-C16:1) (PINOS161)
   myo-Inositol + CDP-1,2-dihexadec-9-enoylglycerol => H+ + CMP + phosphatidylinositol (dihexadec-9enoyl, n-C16:1)  (cytoplasm)
   Genes: SCO1527

84. Phosphatidylserine syntase (n-C16:1) (PSSA161), EC 2.7.8.8
   L-Serine + CDP-1,2-dihexadec-9-enoylglycerol => H+ + CMP + phosphatidylserine (dihexadec-9-enoyl, n-C16:1)  (cytoplasm)
   Genes: SCO6467

85. Phosphatidylserine decarboxylase (n-C16:1) (PSD161), EC 4.1.1.65
   H+ + phosphatidylserine (dihexadec-9-enoyl, n-C16:1) => CO2 + phosphatidylethanolamine (dihexadec-9enoyl, n-C16:1)  (cytoplasm)
   Genes: SCO6468

86. Phosphatidate phosphatase (n-C16:1) (PAPA161), EC 3.1.3.4
   H2O + 1,2-dihexadec-9-enoyl-sn-glycerol 3-phosphate => Phosphate + 1,2-Diacyl-sn-glycerol (dihexadec-9-enoyl, n-C16:1)  (cytoplasm)

87. Triacylglycerol synthase (n-C16:1) (TAGS161), EC 2.3.1.20
   cis-hexadec-9-enoyl-[acyl-carrier protein] (n-C16:1) + 1,2-Diacyl-sn-glycerol (dihexadec-9-enoyl, n-C16:1) => acyl carrier protein + Triacylglycerol (trihexadec-9-enoyl, n-C16:1)  (cytoplasm)

88. acylphosphatase (C16:1) (APH161), EC 3.6.1.7
   H2O + Hexadecanoyl-phosphate (n-C16:1) => 2 H+ + Phosphate + Hexadecenoate (n-C16:1)  (cytoplasm)
   Genes: SCO5576

89. acyl-(acyl carrier protein):phosphate acyltransferase (C17:0) (ACPPAT170)
   H+ + Phosphate + Heptadecanoyl-ACP (n-C17:0ACP) => acyl carrier protein + heptadecanoyl-phosphate (n-C17:0)  (cytoplasm)

90. acyl-phosphate:glycerol-3-phosphate acyltransferase (C17:0) (APG3PAT170)
   Glycerol 3-phosphate + heptadecanoyl-phosphate (n-C17:0) => H+ + Phosphate + 1-heptadecanoyl-sn-glycerol 3-phosphate  (cytoplasm)

91. 1-heptadecanoyl-sn-glycerol 3-phosphate O-acyltransferase (n-C17:0) (AGPAT170), EC 2.3.1.51
   Heptadecanoyl-ACP (n-C17:0ACP) + 1-heptadecanoyl-sn-glycerol 3-phosphate => acyl carrier protein + 1,2-diheptadecanoyl-sn-glycerol 3-phosphate  (cytoplasm)
   Genes: SCO0920 or SCO1085 or SCO1228 or SCO1566 or SCO1759 or SCO2122

92. CDP-diacylglycerol synthetase (n-C17:0) (DASYN170), EC 2.7.7.41
   H+ + CTP + 1,2-diheptadecanoyl-sn-glycerol 3-phosphate => Diphosphate + CDP-1,2-diheptadecanoylglycerol  (cytoplasm)
   Genes: SCO5628

93. cardiolipin synthase II (n-C17:0) (CLPNSII170), EC 2.7.8.5
   Phosphatidylglycerol (diheptadecanoyl, n-C17:0) + CDP-1,2-diheptadecanoylglycerol => H+ + CMP + cardiolipin (tetraheptadecanoyl, n-C17:0)  (cytoplasm)
   Genes: SCO1389

94. Phosphatidylglycerol synthase (n-C17:0) (PGSA170), EC 2.7.8.5
   Glycerol 3-phosphate + CDP-1,2-diheptadecanoylglycerol => H+ + CMP + Phosphatidylglycerophosphate (diheptadecanoyl, n-C17:0)  (cytoplasm)
   Genes: SCO5753

95. Phosphatidylinositol synthase (n-C17:0) (PINOS170)
   myo-Inositol + CDP-1,2-diheptadecanoylglycerol => H+ + CMP + phosphatidylinositol (diheptadecanoyl, n-C17:0)  (cytoplasm)
   Genes: SCO1527

96. Phosphatidylserine syntase (n-C17:0) (PSSA170), EC 2.7.8.8
   L-Serine + CDP-1,2-diheptadecanoylglycerol => H+ + CMP + phosphatidylserine (diheptadecanoyl, n-C17:0)  (cytoplasm)
   Genes: SCO6467

97. Phosphatidylserine decarboxylase (n-C17:0) (PSD170), EC 4.1.1.65
   H+ + phosphatidylserine (diheptadecanoyl, n-C17:0) => CO2 + phosphatidylethanolamine (diheptadecanoyl, n-C17:0)  (cytoplasm)
   Genes: SCO6468

98. Phosphatidate phosphatase (n-C17:0) (PAPA170), EC 3.1.3.4
   H2O + 1,2-diheptadecanoyl-sn-glycerol 3-phosphate => Phosphate + 1,2-Diacyl-sn-glycerol (diheptadecanoyl, n-C17:0)  (cytoplasm)

99. Triacylglycerol synthase (n-C17:0) (TAGS170), EC 2.3.1.20
   Heptadecanoyl-ACP (n-C17:0ACP) + 1,2-Diacyl-sn-glycerol (diheptadecanoyl, n-C17:0) => acyl carrier protein + Triacylglycerol (triheptadecanoyl, n-C17:0)  (cytoplasm)

100. acylphosphatase (C17:0) (APH170), EC 3.6.1.7
   H2O + heptadecanoyl-phosphate (n-C17:0) => 2 H+ + Phosphate + heptadecanoate (n-C17:0)  (cytoplasm)
   Genes: SCO5576

101. acyl-(acyl carrier protein):phosphate acyltransferase (C18:0) (ACPPAT180)
   H+ + Phosphate + Octadecanoyl-ACP (n-C18:0ACP) => acyl carrier protein + Octadecanoyl-phosphate (n-C18:0)  (cytoplasm)

102. acyl-phosphate:glycerol-3-phosphate acyltransferase (C18:0) (APG3PAT180)
   Glycerol 3-phosphate + Octadecanoyl-phosphate (n-C18:0) => H+ + Phosphate + 1-octadecanoyl-sn-glycerol 3-phosphate  (cytoplasm)

103. 1-octadecanoyl-sn-glycerol 3-phosphate O-acyltransferase (n-C18:0) (AGPAT180), EC 2.3.1.51
   Octadecanoyl-ACP (n-C18:0ACP) + 1-octadecanoyl-sn-glycerol 3-phosphate => acyl carrier protein + 1,2-dioctadecanoyl-sn-glycerol 3-phosphate  (cytoplasm)
   Genes: SCO0920 or SCO1085 or SCO1228 or SCO1566 or SCO1759 or SCO2122

104. CDP-diacylglycerol synthetase (n-C18:0) (DASYN180), EC 2.7.7.41
   H+ + CTP + 1,2-dioctadecanoyl-sn-glycerol 3-phosphate => Diphosphate + CDP-1,2-dioctadecanoylglycerol  (cytoplasm)
   Genes: SCO5628

105. cardiolipin synthase II (n-C18:0) (CLPNSII180), EC 2.7.8.5
   Phosphatidylglycerol (dioctadecanoyl, n-C18:0) + CDP-1,2-dioctadecanoylglycerol => H+ + CMP + cardiolipin (tetraoctadecanoyl, n-C18:0)  (cytoplasm)
   Genes: SCO1389

106. Phosphatidylglycerol synthase (n-C18:0) (PGSA180), EC 2.7.8.5
   Glycerol 3-phosphate + CDP-1,2-dioctadecanoylglycerol => H+ + CMP + Phosphatidylglycerophosphate (dioctadecanoyl, n-C18:0)  (cytoplasm)
   Genes: SCO5753

107. Phosphatidylinositol synthase (n-C18:0) (PINOS180)
   myo-Inositol + CDP-1,2-dioctadecanoylglycerol => H+ + CMP + phosphatidylinositol (dioctadecanoyl, n-C18:0)  (cytoplasm)
   Genes: SCO1527

108. Phosphatidylserine syntase (n-C18:0) (PSSA180), EC 2.7.8.8
   L-Serine + CDP-1,2-dioctadecanoylglycerol => H+ + CMP + phosphatidylserine (dioctadecanoyl, n-C18:0)  (cytoplasm)
   Genes: SCO6467

109. Phosphatidylserine decarboxylase (n-C18:0) (PSD180), EC 4.1.1.65
   H+ + phosphatidylserine (dioctadecanoyl, n-C18:0) => CO2 + phosphatidylethanolamine (dioctadecanoyl, n-C18:0)  (cytoplasm)
   Genes: SCO6468

110. Phosphatidate phosphatase (n-C18:0) (PAPA180), EC 3.1.3.4
   H2O + 1,2-dioctadecanoyl-sn-glycerol 3-phosphate => Phosphate + 1,2-Diacyl-sn-glycerol (dioctadecanoyl, n-C18:0)  (cytoplasm)

111. Triacylglycerol synthase (n-C18:0) (TAGS180), EC 2.3.1.20
   Octadecanoyl-ACP (n-C18:0ACP) + 1,2-Diacyl-sn-glycerol (dioctadecanoyl, n-C18:0) => acyl carrier protein + Triacylglycerol (trioctadecanoyl, n-C18:0)  (cytoplasm)

112. acylphosphatase (C18:0) (APH180), EC 3.6.1.7
   H2O + Octadecanoyl-phosphate (n-C18:0) => 2 H+ + Phosphate + octadecanoate (n-C18:0)  (cytoplasm)
   Genes: SCO5576

113. acyl-(acyl carrier protein):phosphate acyltransferase (C18:1) (ACPPAT181)
   H+ + Phosphate + cis-octadec-11-enoyl-[acyl-carrier protein] (n-C18:1) => acyl carrier protein + Octadecanoyl-phosphate (n-C18:1)  (cytoplasm)

114. acyl-phosphate:glycerol-3-phosphate acyltransferase (C18:1) (APG3PAT181)
   Glycerol 3-phosphate + Octadecanoyl-phosphate (n-C18:1) => H+ + Phosphate + 1-octadec-11-enoyl-sn-glycerol 3-phosphate  (cytoplasm)

115. 1-octadec-7-enoyl-sn-glycerol 3-phosphate O-acyltransferase (n-C18:1) (AGPAT181), EC 2.3.1.51
   cis-octadec-11-enoyl-[acyl-carrier protein] (n-C18:1) + 1-octadec-11-enoyl-sn-glycerol 3-phosphate => acyl carrier protein + 1,2-dioctadec-11-enoyl-sn-glycerol 3-phosphate  (cytoplasm)
   Genes: SCO0920 or SCO1085 or SCO1228 or SCO1566 or SCO1759 or SCO2122